Pathway: 2-deoxy-D-ribose 1-phosphate degradation
Organism: Methanothermobacter thermautotrophicus (strain ATCC 29096 / DSM 1053 / JCM 10044 / NBRC 100330 / Delta H) (Methanobacterium thermoautotrophicum)

Class: Carbohydrate degradation

Sub-pathway: D-glyceraldehyde 3-phosphate and acetaldehyde from 2-deoxy-alpha-D-ribose 1-phosphate
Step 2 of 2: Deoxyribose-phosphate aldolase, gene deoC (MTH_818), UniProt O26909, EC 4.1.2.4
  2-deoxy-D-ribose 5-phosphate = D-glyceraldehyde 3-phosphate + acetaldehyde [RHEA:12821]
  Location: Cytoplasm
  Function: Catalyzes a reversible aldol reaction between acetaldehyde and D-glyceraldehyde 3-phosphate to generate 2-deoxy-D-ribose 5-phosphate.
  Evidence for the pathway: by sequence model
